Ortholog: protocatechuate 4,5-dioxygenase, alpha chain
KEGG ortholog K04100
Symbol: ligA
EC: 1.13.11.8

Reactions catalysed
* 3,4-Dihydroxybenzoate + Oxygen <=> 4-Carboxy-2-hydroxymuconate semialdehyde (R01632)
* Gallate + Oxygen <=> (1E,3E)-4-Hydroxybuta-1,3-diene-1,2,4-tricarboxylate (R03550)
* 3-O-Methylgallate + Oxygen <=> 2-Pyrone-4,6-dicarboxylate + Methanol (R04280)
* 3-O-Methylgallate + Oxygen <=> 4-Carboxy-2-hydroxy-6-methoxy-6-oxohexa-2,4-dienoate (R09272)
* Gallate + Oxygen <=> (1E)-4-Oxobut-1-ene-1,2,4-tricarboxylate (R09565)

Pathways
* Benzoate degradation (map00362)
* Polycyclic aromatic hydrocarbon degradation (map00624)
* Aminobenzoate degradation (map00627)
* Metabolic pathways (map01100)
* Microbial metabolism in diverse environments (map01120)

Functional classification
* Enzymes > 1. Oxidoreductases > 1.13  Acting on single donors with incorporation of molecular oxygen (oxygenases) > 1.13.11  With incorporation of two atoms of oxygen > 1.13.11.8  protocatechuate 4,5-dioxygenase
* Dioxygenases [br01602.html] > Dioxygenases in aromatic ring cleavage

Cross-references
* GO: 0018579

References
* Noda Y et al. Molecular cloning of the protocatechuate 4,5-dioxygenase genes of Pseudomonas paucimobilis. J Bacteriol 172:2704-9 (1990) PMID:2185230
